Relations of Homo sapiens VNN2 in HumanCyc, through Pathway Commons
Pathway Commons derived these pairs by rule from the database's reactions. Any PMIDs belong to those reactions, and may not test the pair.

VNN2 catalyses a step that precedes the step catalysed by ADO [PMID 17581819]; PANK1 [PMID 10567687, 11491533, 17631502]; PANK2 [PMID 10567687, 11491533]; PANK3 [PMID 10567687, 11491533, 17631502]; PANK4 [PMID 10567687, 11491533].
VNN2 controls consumption of pantetheine [PMID 8934567, 10567687, 11491533, 22155241, 25478849, 32234503].
VNN2 controls production of (R)-pantothenate [PMID 8934567, 10567687, 11491533, 22155241, 25478849, 32234503]; cysteaminium [PMID 8934567, 10567687, 11491533, 22155241, 25478849, 32234503].